Reaction: 1,2-Diacyl-sn-glycerol(16:1(9Z)/14:0) (MNXM1091519) + Phosphatidylethanolamine(18:0/16:1(9Z)) (MNXM1093868) = Triacylglycerol (16:1(9Z)/14:0/16:1(9Z)) (MNXM1094187) + 1-octadecanoyl-sn-glycero-3-phosphoethanolamine (MNXM722840)
Not balanced or not checked.
Compounds:
- 1,2-Diacyl-sn-glycerol(16:1(9Z)/14:0) (MNXM1091519; biggM:12dgr1619Z140)
- Phosphatidylethanolamine(18:0/16:1(9Z)) (MNXM1093868; biggM:pe1801619Z)
- Triacylglycerol (16:1(9Z)/14:0/16:1(9Z)) (MNXM1094187; biggM:tag1619Z1401619Z)
- 1-octadecanoyl-sn-glycero-3-phosphoethanolamine (MNXM722840; chebi:75036), C23H48NO7P, charge 0, SMILES CCCCCCCCCCCCCCCCCC(=O)OC[C@@H](O)COP(=O)([O-])OCC[NH3+]

The same reaction in each source database:
- BiGG: 1-Acyl-sn-glycero-3-phosphoethanolamine (n-C18:0) + Triacylglycerol (16:1(9Z)/14:0/16:1(9Z)) = 1,2-Diacyl-sn-glycerol(16:1(9Z)/14:0) + Phosphatidylethanolamine(18:0/16:1(9Z))

Names: Phospholipid: diacylglycerol acyltransferase (16:1(9Z)/14:0/16:1(9Z))

Source identifiers: BiGG PLDAGAT_HDE_MYRS_HDE_PE_12_c
MetaNetX MNXR161430
